Relations between molecules in a Homo sapiens pathway from Biofactoid.
Pathway Commons derived these pairs by rule from the database's reactions. Any PMIDs belong to those reactions, and may not test the pair.

elemental niobium affects GORASP2.
preaustinoid A3 affects ATG9A, MARCHF9.
Found in complexes with one another: ATG9A, MARCHF9.
ATG9A interacts with GORASP2 [PMID 35977480].
GORASP2 interacts with MARCHF9.

Genes (3): ATG9A, GORASP2, MARCHF9
Small molecules (2): elemental niobium; preaustinoid A3

Pathway: Nondegradable ubiquitinated ATG9A organizes Golgi integrity and dynamics upon stresses.